CSTB (cystatin B (stefin B))
Signalling relations curated in SPIKE. Organism: Homo sapiens.

- Interacts with: CFTR (Y2H) [PMID 17145710]; EPB41 (Y2H) [PMID 17145710]; VHL (Y2H) [PMID 17145710, 17353931]; HLA-B (Y2H) [PMID 17145710]